# (22S)-22-hydroxycampesterol,[reduced NADPH-hemoprotein reductase]:oxygen 3-oxidoreductase
KEGG reaction R07446

Equation
22alpha-Hydroxy-campesterol + [Reduced NADPH---hemoprotein reductase] + Oxygen <=> (22S)-22-Hydroxycampest-4-en-3-one + [Oxidized NADPH---hemoprotein reductase] + 2 H2O

Compounds
* H2O (C00001, H2O)
* Oxygen (C00007, O2)
* [Reduced NADPH---hemoprotein reductase] (C03024)
* [Oxidized NADPH---hemoprotein reductase] (C03161)
* 22alpha-Hydroxy-campesterol (C15795, C28H48O2)
* (22S)-22-Hydroxycampest-4-en-3-one (C15796, C28H46O2)

Substrate-product pairs
* 22alpha-Hydroxy-campesterol / (22S)-22-Hydroxycampest-4-en-3-one (RC00146)

Pathways
* Brassinosteroid biosynthesis (map00905)
* Metabolic pathways (map01100)
* Biosynthesis of secondary metabolites (map01110)

Modules
* Castasterone biosynthesis, campesterol => castasterone (M00371)

Enzymes
* 3beta,22alpha-dihydroxysteroid 3-dehydrogenase (EC 1.14.19.79)

Orthologs
* 3beta,22alpha-dihydroxysteroid 3-dehydrogenase (CYP90A1, CPD, K09588): Arabidopsis CPD

Cross-references
* RHEA: 69974
